Pathway figure: Signal transduction pathway mediated through CLEC-2
Paper: New horizon in platelet function: with special reference to a recently-found molecule, CLEC-2. Yukio Ozaki, et al. Thromb J. 2016;14(Suppl 1):27. PMC5056494, F1
Candidate Homo sapiens genes, from OCR of the figure and alias matching: LAT, BTK, SRC, SYK

Caption: Signal transduction pathway mediated through CLEC-2. Overall, the signal transduction pathway is strikingly similar to that of GPVI, involving a number of signaling molecules related to tyrosine kinases. Upon association with its agonists, CLEC-2 assumes multimerization, and Syk and Src family kinases mediates tyrosine phosphorylation of its hemITAM, which is followed by downstream signals culminating in PLCγ2 activation. Signaling molecules required for full activation of platelets are marked in red, those which are partially required are marked in orange, and those which can be spared are marked in yellow
